kedarcidin biosynthetic gene cluster from Streptoalloteichus sp. ATCC 53650 (MIBiG BGC0000081)

Organism: Streptoalloteichus sp. ATCC 53650 (NCBI taxon 756733)
Biosynthetic class: NRPS, Type I; PKS, Iterative type I
Locus: JX679499.1. Evidence linking the locus to the compound: Enzymatic assays
Annotation: completeness complete, quality questionable.

Compounds
- kedarcidin: C53H60ClN3O16, 1029.3662 Da; SMILES CC1C(C(CC(O1)OC\2COC(=O)C(CC3=NC(=C(C=C3)OC4C=C5C#C/C2=C\C#CC6C5(C4OC7CC(C(C(O7)C)O)(C)O)O6)Cl)NC(=O)C8=C(C=C9C=C(C(=C(C9=C8)OC)OC)OC(C)C)O)O)N(C)C; bioactivity: antibacterial, cytotoxic; database ids pubchem:6477354

Assembly line
Module Unk01 on AFV52191.1 (NRPS type1): adenylation selecting R-aza-beta-tyrosine

Genes, in cluster order
- AFV52099.1: hypothetical protein
- AFV52100.1: hypothetical protein
- AFV52101.1: hypothetical protein
- AFV52102.1: hypothetical protein
- AFV52103.1: putative O-methyltransferase. predicted role: biosynthetic, additional
- AFV52104.1: hypothetical protein
- AFV52105.1: hypothetical protein
- AFV52106.1: putative flavin reductase. predicted role: biosynthetic, additional
- AFV52107.1: putative monooxygenase. predicted role: biosynthetic, additional
- AFV52108.1: putative TetR transcriptional regulator. predicted role: regulatory
- AFV52109.1: hypothetical protein
- AFV52110.1: hypothetical protein
- AFV52111.1: hypothetical protein
- AFV52112.1: hypothetical protein
- AFV52113.1: putative transporter. predicted role: transport
- AFV52114.1: hypothetical protein
- AFV52115.1: hypothetical protein DUF1470
- AFV52116.1: putative LysR transcriptional regulator. predicted role: regulatory
- AFV52117.1: hypothetical protein
- AFV52118.1: putative GntR transcriptional regulator/aminotransferase. predicted role: biosynthetic, additional; domain order Aminotran_1_2
- AFV52119.1: phenylalanine aminotransferase. predicted role: biosynthetic, additional; domain order Aminotran_1_2
- AFV52120.1: DAHP synthase
- AFV52121.1: chorismate mutase
- AFV52122.1: ADC synthase II. predicted role: biosynthetic, additional
- AFV52123.1: ADC synthase I. predicted role: biosynthetic, additional
- AFV52124.1: ADIC dehydrogenase
- AFV52125.1: 4-oxalocrotonate tatuomerase
- AFV52126.1: chorismate mutase-like protein
- AFV52127.1: peptidase
- AFV52128.1: TetR-like transcriptional regulator. predicted role: regulatory
- AFV52129.1: epoxide hydrolase-like protein. predicted role: biosynthetic, additional; domains PF00561, Abhydrolase_6
- AFV52130.1: hypothetical protein DUF297
- AFV52131.1: hypothetical protein
- AFV52132.1: hypothetical protein
- AFV52133.1: hypothetical protein
- AFV52134.1: hypothetical protein
- AFV52135.1: putative ketoreductase. predicted role: biosynthetic, additional; domains DAO
- AFV52136.1: hypothetical protein
- AFV52137.1: AraC-like transcriptional regulator. predicted role: regulatory
- AFV52138.1: P450 monooxygenase. predicted role: biosynthetic, additional; domains p450
- AFV52139.1: hypothetical protein
- AFV52140.1: hypothetical protein
- AFV52141.1: hypothetical protein
- AFV52142.1: hypothetical protein
- AFV52143.1: hypothetical protein
- AFV52144.1: hypothetical protein
- kedE (AFV52145.1): polyketide synthase. role: scaffold biosynthesis (shown by heterologous expression; other in vivo study); domain order PKS_KS(Enediyne-KS) - PKS_AT - PKS_KR - PKS_DH
- kedE10 (AFV52146.1): hotdog fold thioesterase. role: scaffold biosynthesis (shown by heterologous expression; other in vivo study)
- AFV52147.1: flavin reductase. predicted role: biosynthetic, additional
- AFV52148.1: putative enoyl reductase. predicted role: biosynthetic, additional; domains Acyl-CoA_dh_N, Acyl-CoA_dh_1
- AFV52149.1: hypothetical protein
- AFV52150.1: FAD dependent monooxygenase. predicted role: biosynthetic, additional
- AFV52151.1: P450 monooxygenase. predicted role: biosynthetic, additional; domains p450
- AFV52152.1: epoxide hydrolase. predicted role: biosynthetic, additional; domains PF00561
- AFV52153.1: hypothetical protein
- AFV52154.1: efflux pump. predicted role: transport
- AFV52155.1: NDP-hexose 2,3-dehydratase
- AFV52156.1: aryl-ACP hydroxylase
- AFV52157.1: O-methyltransferase. predicted role: biosynthetic, additional
- AFV52158.1: sugar aminotransferase. predicted role: biosynthetic, additional; domain order Aminotran_5
- AFV52159.1: N-methyltransferase. predicted role: biosynthetic, additional
- AFV52160.1: N-methyltransferase. predicted role: biosynthetic, additional
- AFV52161.1: glycosyltransferase. predicted role: biosynthetic, additional; domains MGT
- AFV52162.1: transcriptional regulator. predicted role: regulatory
- AFV52163.1: radical SAM C-methyltransferase. predicted role: biosynthetic, additional; domains PF04055
- AFV52164.1: acyl-CoA N-acyltransferase
- AFV52165.1: glycosyltransferase. predicted role: biosynthetic, additional; domains MGT
- AFV52166.1: hypothetical protein
- AFV52167.1: monooxygenase. predicted role: biosynthetic, additional
- AFV52168.1: enoyl reductase. predicted role: biosynthetic, additional; domains Acyl-CoA_dh_1
- AFV52169.1: enoyl reductase. predicted role: biosynthetic, additional; domains Acyl-CoA_dh_N, Acyl-CoA_dh_M, Acyl-CoA_dh_1
- AFV52170.1: acyltransferase. predicted role: biosynthetic, additional
- AFV52171.1: CoA transferase. predicted role: biosynthetic, additional
- AFV52172.1: ketoreductase. predicted role: biosynthetic, additional; domain order PKS_KR
- AFV52173.1: dehydratase
- AFV52174.1: dehydratase. predicted role: biosynthetic, additional
- AFV52175.1: acyl-carrier protein. predicted role: biosynthetic, additional; domain order PP-binding
- AFV52176.1: ketosynthase. predicted role: biosynthetic, additional; domain order PKS_KS(Iterative-KS)
- AFV52177.1: ketosynthase. predicted role: biosynthetic, additional; domains t2fas
- AFV52178.1: ketosynthase. predicted role: biosynthetic; domain order PKS_KS(Iterative-KS)
- AFV52179.1: ketosynthase. predicted role: biosynthetic, additional; domains ketoacyl-synt
- AFV52180.1: hypothetical protein. predicted role: biosynthetic, additional; domains Abhydrolase_6
- AFV52181.1: thioesterase
- AFV52182.1: isomerase
- AFV52183.1: aldolase
- AFV52184.1: acyl-CoA synthetase/P450 monooxygenase. predicted role: biosynthetic, additional; domain order AMP-binding
- AFV52185.1: NDP-hexose oxidoreductase. predicted role: biosynthetic, additional
- AFV52186.1: C-methyltransferase
- AFV52187.1: acyl-CoA synthetase. predicted role: biosynthetic, additional; domain order AMP-binding
- AFV52188.1: kedarcidin apoprotein. predicted role: biosynthetic; domains Neocarzinostat
- AFV52189.1: efflux pump. predicted role: transport
- kedY4 (AFV52190.1): 4-Methylideneimidazole-5-one (MIO)-containing aminomutases . role: tailoring (shown by activity assay)
- AFV52191.1: NRPS adenylation domain. predicted role: biosynthetic; domain order Condensation_LCL - AMP-binding - PCP
- AFV52192.1: NRPS condensation domain. predicted role: biosynthetic, additional; domain order Condensation_LCL
- AFV52193.1: enoyl reductase. predicted role: biosynthetic, additional; domains PF00881
- AFV52194.1: enoyl reductase. predicted role: biosynthetic, additional; domains Acyl-CoA_dh_N, Acyl-CoA_dh_M, Acyl-CoA_dh_1
- AFV52195.1: acyl-CoA synthetase. predicted role: biosynthetic, additional; domain order AMP-binding
- AFV52196.1: acyl-carrier protein
- AFV52197.1: hypothetical protein
- AFV52198.1: dihydropicolinate reductase
- AFV52199.1: acyl-ACP synthetase. predicted role: biosynthetic; domain order AMP-binding - PCP
- AFV52200.1: polyketide synthase module. predicted role: biosynthetic; domain order PKS_KS(Hybrid-KS) - PKS_AT - PKS_KR - PKS_DH2 - PCP
- AFV52201.1: enoyl reductase. predicted role: biosynthetic, additional
- AFV52202.1: acyl-carrier protein. predicted role: biosynthetic, additional; domain order PP-binding
- AFV52203.1: enoyl reductase. predicted role: biosynthetic, additional; domains Acyl-CoA_dh_N, Acyl-CoA_dh_M, Acyl-CoA_dh_1
- AFV52204.1: hypothetical protein. predicted role: biosynthetic, additional; domain order FkbH
- AFV52205.1: thioesterase. predicted role: biosynthetic, additional; domain order Thioesterase
- AFV52206.1: hypothetical protein
- AFV52207.1: P450 monooxygenase. predicted role: biosynthetic, additional; domains p450
- AFV52208.1: transcriptional regulator. predicted role: regulatory
- AFV52209.1: NRPS peptidyl-carrier protein. predicted role: biosynthetic, additional; domain order PP-binding
- AFV52210.1: aryl-ACP halogenase. predicted role: biosynthetic, additional; domains Pyr_redox_2, Trp_halogenase
- AFV52211.1: NDP-hexose oxidoreductase. predicted role: biosynthetic, additional
- AFV52212.1: NDP-hexose epimerase. predicted role: biosynthetic, additional; domains dTDP_sugar_isom
- AFV52213.1: hypothetical protein

References: PMID 23360970, PMID 23633564, PMID 23844627